Automatic matches of the figure's words to Homo sapiens gene names (unchecked): IL6, HSD17B6, DNAJB2, HSPA1A, HSPA4, SEMA6A, HMBS

Caption: Overview of the heat shock response pathway and the potential effects of the c.823+6C>T mutation on the capacity of DNAJB2 to manage cellular stress mechanisms. 1. Stressors such as heat, oxidative stress, etc., can trigger the heat shock response pathway. 2. The cell senses stress and initiates the heat shock response. 3. Release of Heat Shock Factors (HSFs) from their inactive state in the cytoplasm 4. Activated HSFs translocate to the nucleus. 5. HSFs bind to Heat Shock Elements (HSE), initiating the transcription of heat shock proteins (HSPs). 6. HSPs, including DNAJB2 (HSP40), are synthesized to refold or degrade damaged proteins. 7. DNAJB2 works with HSP70 to maintain protein homeostasis by refolding proteins or directing damaged ones for degradation
Paper: Impaired DNAJB2 Response to Heat Shock in Fibroblasts from a Neuropathy Patient with DNAJB2/HSJ1 Mutation: Cystamine as a Potential Therapeutic Intervention. Raj Kumar Pradhan, et al. Neurol Int. 2025 May;17(5). PMC12113656, F2
Pathway figure: Heat shock response pathway and the potential effects of the c
